DGAT1, diacylglycerol O-acyltransferase 1 (Homo sapiens)

Lipid-related gene in the LIPID MAPS Proteome Database (LMP006743). Gene ID 8694. UniProt O75907.

Synonyms: ARAT; ARGP1; DGAT; DIAR7
Map Location: 8q24.3
EC Number: 2.3.1.20
Summary: This gene encodes an multipass transmembrane protein that functions as a key metabolic enzyme. The encoded protein catalyzes the conversion of diacylglycerol and fatty acyl CoA to triacylglycerol. This enzyme can also transfer acyl CoA to retinol. Activity of this protein may be associated with obesity and other metabolic diseases. [provided by RefSeq, Jul 2013]
Biophysicochemical Properties: Kinetic parameters: KM=25.9 uM for retinol ; KM=13.9 uM for palmitoyl coenzyme A ;
Catalytic Activity: Acyl-CoA + 1,2-diacylglycerol = CoA + triacylglycerol.
Catalytic Activity: Acyl-CoA + retinol = CoA + retinyl ester.
Disease: Diarrhea 7 (DIAR7) [MIM
Enzyme Regulation: XP620 is a selective DGAT1 inhibitor.
Function: Catalyzes the terminal and only committed step in triacylglycerol synthesis by using diacylglycerol and fatty acyl CoA as substrates. In contrast to DGAT2 it is not essential for survival. May be involved in VLDL (very low density lipoprotein) assembly. In liver, plays a role in esterifying exogenous fatty acids to glycerol. Functions as the major acyl-CoA retinol acyltransferase (ARAT) in the skin, where it acts to maintain retinoid homeostasis and prevent retinoid toxicity leading to skin and hair disorders. {ECO
Pathway: Lipid metabolism; glycerolipid metabolism.
Similarity: Belongs to the membrane-bound acyltransferase family. Sterol o-acyltransferase subfamily.
Subcellular Location: Endoplasmic reticulum membrane {ECO
Subunit: Homodimer or homotetramer.
KEGG pathways: Fat digestion and absorption
Reactome pathways: Acyl chain remodeling of DAG and TAG
GO function: diacylglycerol O-acyltransferase activity (IDA); retinol O-fatty-acyltransferase activity (IEA); transferase activity, transferring acyl groups (TAS)
GO process: acylglycerol acyl-chain remodeling (TAS); cellular lipid metabolic process (TAS); diacylglycerol metabolic process (ISS); glycerophospholipid biosynthetic process (TAS); lipid storage (ISS); long-chain fatty-acyl-CoA metabolic process (ISS); phospholipid metabolic process (TAS); small molecule metabolic process (TAS); triglyceride biosynthetic process (IDA); triglyceride metabolic process (TAS); very-low-density lipoprotein particle assembly (IMP)
GO component: endoplasmic reticulum membrane (TAS); integral component of membrane (ISS)
Domains: Diacylglycerol O-acyltransferase 1; Membrane bound O-acyl transferase, MBOAT; Sterol O-acyltransferase, ACAT/DAG/ARE types